A human signalling or metabolic network element (an asterisk marks a variant)

Definition
Tyr -- TAT >> HPD >> HGD >> GSTZ1 >> FAH -> Fumarate+Acetoacetate

Steps
1. Tyr (L-Tyrosine) is converted or moved to Fumarate+Acetoacetate by TAT, then HPD, then HGD, then GSTZ1, then FAH.

Metabolites
  L-Tyrosine (C00082)
  Fumarate (C00122)
  Acetoacetate (C00164)

Genes
  TAT; tyrosine aminotransferase (GeneID 6898)
  HPD; 4-hydroxyphenylpyruvate dioxygenase (GeneID 3242)
  HGD; homogentisate 1,2-dioxygenase (GeneID 3081)
  GSTZ1; glutathione S-transferase zeta 1 (GeneID 2954)
  FAH; fumarylacetoacetate hydrolase (GeneID 2184)

This network is Tyrosine degradation.
KEGG network element N00708, Homo sapiens
Type: Reference

Network maps
  Phenylalanine and tyrosine metabolism (nt06016)

Pathways
  Tyrosine metabolism (hsa00350)
